MNXR152525: kaempferol 3-O-galactoside glucosyltransferase

Reaction: UDP + kaempferol 3-O-beta-D-glucosylgalactoside = UDP-alpha-D-glucose + kaempferol 3-O-beta-D-galactoside
Mass and charge balanced.
EC numbers: 2.4.1; 2.4.1.-

The same reaction in each source database:
- KEGG R08128: Kaempferol-3-O-galactoside + UDP-glucose <=> Kaempferol 3-O-beta-D-glucosylgalactoside + UDP
- MetaCyc RXN-14108 (kaempferol 3-O-galactoside glucosyltransferase): UDP-alpha-D-glucose + kaempferol 3-O-beta-D-galactoside => kaempferol 3-O-beta-D-glucosylgalactoside + UDP + H+
- ModelSEED rxn11514 (R08128; kaempferol 3-O-galactoside glucosyltransferase): UDP-glucose + Trifolin = UDP + Kaempferol 3-O-beta-D-glucosylgalactoside
